Ortholog: phenylsuccinyl-CoA transferase
KEGG ortholog K25761
Symbol: iaaL
EC: 2.8.3.28
